Relations of Homo sapiens HACD2 in Comparative Toxicogenomics Database, through Pathway Commons

HACD2 is affected by 17alpha-ethynylestradiol [PMID 20170705]; 17beta-estradiol [PMID 31614463]; 2-methylcholine [PMID 21179406]; 4,4'-sulfonyldiphenol [PMID 27685785]; Arsenic [PMID 25304211]; aflatoxin B1 [PMID 27153756]; all-trans-retinoic acid [PMID 33167477]; aristolochic acid A [PMID 33212167]; benzo[a]pyrene diol epoxide I [PMID 20018196, 26238291]; bis(2-ethylhexyl) phthalate [PMID 31163220]; bisphenol A [PMID 20170705, 21786754, 31601247]; butanal [PMID 26079696]; calcitriol [PMID 26485663]; cisplatin [PMID 27392435]; clothianidin [PMID 29044138]; cyclosporin A [PMID 20106945]; dexamethasone [PMID 25047013]; doxorubicin [PMID 29803840]; formaldehyde [PMID 23649840]; geldanamycin [PMID 26705709]; mercury dichloride [PMID 27188386]; nickel atom [PMID 25583101]; perfluorooctanoic acid [PMID 26879310]; quercetin [PMID 21632981]; testosterone [PMID 33359661].
HACD2 is affected by thimerosal [PMID 27188386]; torcetrapib [PMID 23228038]; triclosan [PMID 30510588]; valproic acid [PMID 15901671, 23179753]; vorinostat [PMID 27188386].